Relations of Homo sapiens HIGD1B in Comparative Toxicogenomics Database, through Pathway Commons

HIGD1B is affected by aristolochic acid A [PMID 33212167]; cisplatin [PMID 27392435].